Regulator: CTDSPL2 (CTD small phosphatase like 2)
Species: Homo sapiens
Database: CollecTRI2
Regulator class: candidate transcription cofactor
Content: signed links from curated resources and from text mining of abstracts (ExTRI2); counts in brackets are statements of an increase or a decrease

Activated targets (3):
- HBE1 (hemoglobin subunit epsilon 1): SIGNOR (2 up, 0 down); PMID 20932329
- HBG1 (hemoglobin subunit gamma 1): SIGNOR (2 up, 0 down); PMID 20932329
- HBG2 (hemoglobin subunit gamma 2): SIGNOR (2 up, 0 down); PMID 20932329

Targets with no sign in the literature, given a positive sign by the database's default rules (2):
- CDKN1A (cyclin dependent kinase inhibitor 1A): ExTRI2; PMID 34813892
- DCTN6 (dynactin subunit 6): ExTRI2; PMID 34813892
